Organism: Bacillus subtilis (strain 168)

Member: Glutamate synthase [NADPH] large chain, gene gltA (BSU18450), UniProt P39812, EC 1.4.1.13
  2 L-glutamate + NADP(+) = L-glutamine + 2-oxoglutarate + NADPH + H(+) [RHEA:15501]
  Cofactors: [3Fe-4S] cluster, FAD, FMN
Member: Glutamate synthase [NADPH] small chain, gene gltB (BSU18440), UniProt O34399, EC 1.4.1.13
  2 L-glutamate + NADP(+) = L-glutamine + 2-oxoglutarate + NADPH + H(+) [RHEA:15501]

Pathway: nitrogen metabolism (energy metabolism) in Bacillus subtilis (strain 168).
